Reaction catalysed:
- feruloyl-polysaccharide + H2O = ferulate + polysaccharide
Pathways recorded on its proteins:
- Glycan degradation; xylan degradation (2)

Swiss-Prot proteins (45 in 20 organisms):
- Aspergillus awamori (Black koji mold): faeA (Q9P979)
- Aspergillus clavatus (strain ATCC 1007 / CBS 513.65 / DSM 816 / NCTC 3887 / NRRL 1 / QM 1276 / 107): faeB (A1CTK4), faeC-1 (A1C9D4), faeC-2 (A1CC33)
- Aspergillus fischeri (strain ATCC 1020 / DSM 3700 / CBS 544.65 / FGSC A1164 / JCM 1740 / NRRL 181 / WB 181) (Neosartorya fischeri): faeB-1 (A1DKV3), faeB-2 (A1DMV3), faeC (A1DI08)
- Aspergillus flavus (strain ATCC 200026 / FGSC A1120 / IAM 13836 / NRRL 3357 / JCM 12722 / SRRC 167): faeA (B8NIB8), faeB-1 (B8NPA4), faeB-2 (B8NPT0), faeC (B8N7Z6)
- Aspergillus fumigatus (strain ATCC MYA-4609 / CBS 101355 / FGSC A1100 / Af293) (Neosartorya fumigata): faeB-1 (Q4W8Z9), faeB-2 (Q4WMR0), faeC (A4D9B6)
- Aspergillus fumigatus (strain CBS 144.89 / FGSC A1163 / CEA10) (Neosartorya fumigata): faeB-1 (B0YDW9), faeB-2 (B0Y7U1), faeC (B0XU32)
- Aspergillus nidulans (strain FGSC A4 / ATCC 38163 / CBS 112.46 / NRRL 194 / M139) (Emericella nidulans): faeB (Q5BCF8), faeC (Q5B2G3)
- Aspergillus niger: faeA (O42807), faeB (Q8WZI8)
- Aspergillus niger (strain ATCC MYA-4892 / CBS 513.88 / FGSC A1513): faeA (A2QSY5), faeB (A2R0Z6), faeC (A2QYU7)
- Aspergillus oryzae (strain ATCC 42149 / RIB 40) (Yellow koji mold): faeA (Q2UNW5), faeB-1 (Q2UP89), faeB-2 (Q2UMX6), faeC (Q2UI81)
- Aspergillus terreus (strain NIH 2624 / FGSC A1156): faeA (Q0CBM7), faeB-1 (Q0CVS2), faeB-2 (Q0CI21), faeC (Q0CDX2)
- Aspergillus tubingensis: faeA (O42815)
- Neurospora crassa (strain ATCC 24698 / 74-OR23-1A / CBS 708.71 / DSM 1257 / FGSC 987): fae-1 (Q9HGR3), faeD-3.544 (Q7RWX8)
- Penicillium parvum (Eupenicillium parvum): fae1 (A0A6C0PI29)
- Piromyces equi: ESTA (Q9Y871)
- Talaromyces funiculosus (Fruitlet core rot fungus) (Penicillium funiculosum): FAEB (Q9HE18)
- Talaromyces stipitatus (strain ATCC 10500 / CBS 375.48 / QM 6759 / NRRL 1006) (Penicillium stipitatum): P0CT85, faeB (B8M9H9), faeC (B8LV47)
- Thermothelomyces thermophilus (strain ATCC 42464 / BCRC 31852 / DSM 1799) (Sporotrichum thermophile): Fae1a (G2QND5)
- Trichophyton mentagrophytes (strain ATCC MYA-4681 / CBS 112371) (Arthroderma benhamiae): ARB_07085 (D4AS70)
- Xylanibacter ruminicola (strain ATCC 19189 / DSM 19721 / CIP 105475 / JCM 8958 / 23) (Prevotella ruminicola): axe1-6A (D5EXZ4), xyn10D-fae1A (D5EY13)

This is EC 3.1.1.73, feruloyl esterase.
Other names: cinnamoyl ester hydrolase; ferulic acid esterase; hydroxycinnamoyl esterase
Class: Hydrolases (EC 3.-.-.-) > Acting on ester bonds (EC 3.1.-.-) > Carboxylic ester hydrolases (EC 3.1.1.-)
Comments:
- Catalyzes the hydrolysis of the 4-hydroxy-3-methoxycinnamoyl (feruloyl) group from an esterified sugar, which is usually arabinose in 'natural' substrates.
- p-Nitrophenol acetate and methyl ferulate are poorer substrates.
- All microbial ferulate esterases are secreted into the culture medium.
- They are sometimes called hemicellulase accessory enzymes, since they help xylanases and pectinases to break down plant cell wall hemicellulose.
